C1x-C2b:*-*:C1x+C1z-C1b+C2c; C1x-C2b:*-*:C1x+C1z-C1b+C2c; C1z-C2c:C2y-*:C1a+C1a+C1x-C1a+C1a+C2b; C1z-C2c:C2y-*:C1a+C1a+C1x-C1a+C1a+C2b; C2y-C2b:C1z-*:C2b+C2y-C2b+C2c; C2y-C2b:C1z-*:C2b+C2y-C2b+C2c
KEGG reaction class RC01899 (atom-type changes at the reaction centre, the different atoms and the matched atoms)

[Substrate-product pairs]
- beta-Carotene / Lycopene

[Reactions]
- beta-Carotene <=> Lycopene (R03823)
